# Ptprh
Organism: Mus musculus
Protein name: Receptor-type tyrosine-protein phosphatase H

Ligands in cell-cell communication lists:
- Copa (Coatomer subunit alpha): listed by Yuzwa 2016